Androgen receptor agonism leading to reproduction dysfunction （in zebrafish）
Adverse outcome pathway 496, AOP-Wiki. Short name: Androgen receptor agonism leading to reproduction dysfunction

Abstract:
This adverse outcome pathway is a further development and improvement for AOP 23 and details the linkage of androgen receptor agonism in female zebrafish with reproductive dysfunction and reductions of cumulative fecundity and spawning as adverse effect. Based on AOP 23, it also adds some new KEs for the pathway and quantitative understanding for key events through experiments data. This work found that there are some differences and similarities in KEs between zebrafish and Pimephales promelas induced by androgen receptor agonism. The impairments in zebrafish in vivo is connected with androgen receptor activities in vitro by agonism.
The 21-day exposure experiments to adult zebrafish revealed that female zebrafish showed strong dose-response relationships to the androgen receptor agonism (17beta-trenbolone) at the genetic, enzymatic, tissue, and individual levels than male zebrafish. The quantitative relationships from experiments and evidence analysis revealed stronger evidence of androgen agonism, ar gene expression, circulating E2 and VTG concentrations in plasma, and spawning, while weaker evidence and dose-effect results in GtH and T concentrations in plasma, and oocytes development. In addition, it was the ratio of E2/11-KT rather than E2/T that became an important KE to reveal the transformation of T to E2 when qualitative and quantitative relationship were considered, since T will be catalyzed by aromatase (CYP19A1A and CYP11C1) and transform into E2 or 11-KT.

Events in order:
1. Molecular initiating event: Agonism, Androgen receptor [molecular level]
2. Key event: Increase, Gonadotropins concentration in plasma [cellular level]
3. Key event: Decrease, circulating testosterone levels [tissue level]
4. Key event: Altered, Transcription of genes by the androgen receptor [tissue level]
5. Key event: Reduction, Plasma 17beta-estradiol concentrations [organ level]
6. Key event: Reduction, the ratio of 17beta-estradiol/11-Keto Testosterone in plasma [organ level]
7. Key event: Reduction, Plasma vitellogenin concentrations [organ level]
8. Key event: Reduction, Vitellogenin accumulation into oocytes and oocyte growth/development [cellular level]
9. Key event: Reduction, Cumulative fecundity and spawning [individual level]
10. Adverse outcome: Decreased, Population trajectory [population level]

Causal links:
- Agonism, Androgen receptor -> Altered, Transcription of genes by the androgen receptor (adjacent, evidence moderate)
- Decrease, circulating testosterone levels -> Reduction, Plasma 17beta-estradiol concentrations (adjacent, evidence high, quantitative understanding moderate)
- Decrease, circulating testosterone levels -> Reduction, the ratio of 17beta-estradiol/11-Keto Testosterone in plasma (adjacent, evidence moderate, quantitative understanding moderate)
- Reduction, Plasma 17beta-estradiol concentrations -> Reduction, the ratio of 17beta-estradiol/11-Keto Testosterone in plasma (adjacent, evidence high, quantitative understanding moderate)
- Reduction, the ratio of 17beta-estradiol/11-Keto Testosterone in plasma -> Reduction, Plasma vitellogenin concentrations (adjacent, evidence high, quantitative understanding high)
- Reduction, Plasma vitellogenin concentrations -> Reduction, Vitellogenin accumulation into oocytes and oocyte growth/development (adjacent, evidence moderate, quantitative understanding moderate)
- Reduction, Vitellogenin accumulation into oocytes and oocyte growth/development -> Reduction, Cumulative fecundity and spawning (adjacent, evidence high, quantitative understanding moderate)
- Reduction, Cumulative fecundity and spawning -> Decreased, Population trajectory (adjacent, evidence high, quantitative understanding moderate)
- Reduction, Plasma 17beta-estradiol concentrations -> Reduction, Plasma vitellogenin concentrations (non-adjacent, evidence high, quantitative understanding high)
- Reduction, the ratio of 17beta-estradiol/11-Keto Testosterone in plasma -> Increase, Gonadotropins concentration in plasma (non-adjacent)

Prototypical stressors: 17beta-Trenbolone (CAS 10161-33-8)

Taxa (evidence): zebrafish (high)
Life stages: Adult, reproductively mature (high)
Sex: Female (high)

Evidence for chemical initiation (Agonism, Androgen receptor):
Characterization of chemical properties: Androgen receptor binding chemicals can be grouped into two broad structural domains, steroidal and non-steroidal (Yin et al. 2003). Steroidal androgens consist primarily of testosterone and its derivatives (Yin et al. 2003). Many of the non-steroidal AR binding chemicals studied are derivatives of well known non-steroidal AR antagonists like bicalutamide, hydroxyflutamide, and nilutamide (Yin et al. 2003). Nonetheless, a number of QSARs and SARs that consider AR binding of both these pharmaceutical agents as well as environmental chemicals have been developed (Waller et al. 1996; Serafimova et al. 2002; Todorov et al. 2011; Hong et al. 2003; Bohl et al. 2004). However, it has been shown that very minor structural differences can dramatically impact function as either an agonist or antagonist (Yin et al. 2003; Bohl et al. 2004; Norris et al. 2009), making it difficult at present to predict agonist versus antagonist activity based on chemical structure alone.
In vivo considerations: A variety of steroidal androgens can be converted to estrogens in vitro through the action of cytochrome P450 19 (aromatase). Structures subject to aromatization may behave in vivo as estrogens despite exhibiting potent androgen receptor agonism in vitro.

Known modulating factors:
Modulating Factor (MF) | Influence or Outcome | KER(s) involved
| |